Organism: Salmonella heidelberg (strain SL476)

Sub-pathway: L-valine from pyruvate
Step 2 of 4: Ketol-acid reductoisomerase (NADP(+)), gene ilvC (SeHA_C4240), UniProt B4TB09, EC 1.1.1.86
  (2R)-2,3-dihydroxy-3-methylbutanoate + NADP(+) = (2S)-2-acetolactate + NADPH + H(+) [RHEA:22068]
  (2R,3R)-2,3-dihydroxy-3-methylpentanoate + NADP(+) = (S)-2-ethyl-2-hydroxy-3-oxobutanoate + NADPH + H(+) [RHEA:13493]
  Cofactors: Mg(2+)
  Function: Involved in the biosynthesis of branched-chain amino acids (BCAA). Catalyzes an alkyl-migration followed by a ketol-acid reduction of (S)-2-acetolactate (S2AL) to yield (R)-2,3-dihydroxy-isovalerate. In the isomerase reaction, S2AL is rearranged via a Mg-dependent methyl migration to produce 3-hydroxy-3-methyl-2-ketobutyrate (HMKB). In the reductase reaction, this 2-ketoacid undergoes a metal-dependent reduction by NADPH to yield (R)-2,3-dihydroxy-isovalerate.
  Evidence for the pathway: by sequence model
Step 3 of 4: Dihydroxy-acid dehydratase, gene ilvD (SeHA_C4235), UniProt B4TB04, EC 4.2.1.9
  (2R)-2,3-dihydroxy-3-methylbutanoate => 3-methyl-2-oxobutanoate + H2O [RHEA:24809]
  (2R,3R)-2,3-dihydroxy-3-methylpentanoate => (S)-3-methyl-2-oxopentanoate + H2O [RHEA:27694]
  Cofactors: [2Fe-2S] cluster, Mg(2+)
  Function: Functions in the biosynthesis of branched-chain amino acids. Catalyzes the dehydration of (2R,3R)-2,3-dihydroxy-3-methylpentanoate (2,3-dihydroxy-3-methylvalerate) into 2-oxo-3-methylpentanoate (2-oxo-3-methylvalerate) and of (2R)-2,3-dihydroxy-3-methylbutanoate (2,3-dihydroxyisovalerate) into 2-oxo-3-methylbutanoate (2-oxoisovalerate), the penultimate precursor to L-isoleucine and L-valine, respectively.
  Evidence for the pathway: by sequence model

Pathway: L-valine biosynthesis (amino-acid biosynthesis) in Salmonella heidelberg (strain SL476).
